# Terpinolene
KEGG compound C06075

[Properties]
  Formula: C10H16
  Exact mass: 136.1252
  Mol weight: 136.23

[Reactions]
  Geranyl diphosphate <=> Terpinolene + Diphosphate (R02010, EC 4.2.3.113)

[Classification]
  Lipids > PR  Prenol lipids > PR01 Isoprenoids > PR0102 C10 isoprenoids (monoterpenes) > PR010209 Menthane monoterpenoids

[Cross-references]
  CAS: 586-62-9
  PubChem: 8341
  ChEBI: 9457
  LIPIDMAPS: LMPR0102090062
  KNApSAcK: C00000861
  PDB-CCD: 9LR[PDBj]
  NIKKAJI: J9.438B
